NIPBL (Homo sapiens): relations recorded in Comparative Toxicogenomics Database
Pathway Commons computed the links between genes from records about chemicals. Many just mean that two genes share a chemical or a treatment in the cited papers.

NIPBL controls expression of FEN1 [PMID 35435490]; H2AX [PMID 35435490]; PARP1 [PMID 35435490]; PCNA [PMID 35435490]; XRCC1 [PMID 35435490].
NIPBL has its expression controlled by NOG [PMID 27188386].
NIPBL has its state changed by OGA.
NIPBL is affected by 2,4,6-tribromophenol [PMID 31675489]; 2,4-dibromophenyl 2,4,6-tribromophenyl ether [PMID 31675489]; 3,3',5,5'-tetrabromobisphenol A [PMID 31675489]; 4-(N-nitrosomethylamino)-1-(3-pyridyl)butan-1-one [PMID 35435490]; FR900359 [PMID 37730182]; N(alpha)-methyl-L-tryptophan [PMID 31054353]; Selenium [PMID 19244175]; Vitamin E [PMID 19244175]; all-trans-retinoic acid [PMID 21934132]; aristolochic acid A [PMID 33212167]; benzo[a]pyrene diol epoxide I [PMID 19150397]; caffeine [PMID 35688186]; cisplatin [PMID 27392435]; clorgyline [PMID 19691856]; coumarin [PMID 35688186]; decabromodiphenyl ether [PMID 31675489]; dorsomorphin [PMID 27188386]; enzyme inhibitor [PMID 23301498]; geldanamycin [PMID 26705709]; genistein [PMID 19371625]; perfluorooctane-1-sulfonic acid [PMID 27153767]; quercetin [PMID 35688186]; ribonucleotide; thimerosal [PMID 27188386]; trichostatin A [PMID 24935251, 26272509, 27188386].
NIPBL is affected by urethane [PMID 28818685]; valproic acid [PMID 23179753, 25979313, 27188386, 28001369]; vorinostat [PMID 27188386].